# LRRK2 (leucine rich repeat kinase 2)

Organism: Homo sapiens
Source: Phospho.ELM

Substrates and sites (1):
- MSN (moesin): T558 NMRLGRDKYKTLRQIRQGNTK; PMID 17447891
